# MYL9

Organism: turkey
Source: PhosphoSitePlus regulatory sites

Modified sites with a known effect (2):
- T19 phosphorylation: KKRPQRAtSNVFAMF | function: molecular association, regulation; protein conformation | protein binding: MRLC2 (disrupted) | PMID 33268888
- S20 phosphorylation: KRPQRATsNVFAMFD | function: molecular association, regulation; protein conformation | protein binding: MRLC2 (disrupted) | PMID 33268888

Protein type: Contractile; Motility/polarity/chemotaxis
UniProt: G3URE9
